Caption: Abbreviations: ANR, anthocyanidin reductase; ANS, anthocyanidin synthase; C4H, cinnamate 4-hydroxylase; CHI, chalcone isomerase; CHS, chalcone synthase; 4CL, hydroxycinnamate: CoA ligase; DFR, dihydroflavonol reductase; F3′H, flavonoid 3′-hydroxylase; F3′5′H, flavonoid 3′, 5′-hydroxylase; FGT, flavonoid-3-O-glucosyltransferase; FHT, flavanone 3-hydroxylase; FLS, flavonol synthase; LAR, leucoanthocyanidin reductase; PAL, phenylalanine ammonia lyase. *leading to small amounts of kaempferol-3-O-glucuronide. The three bottlenecks identified in the anthocyanin pathway of the albino type berry skins are numbered with 1 (a, b: ANS, FGT), 2 (FHT) and 3 (a so far unknown step located in the general phenylpropanoid pathway between PAL and CHS). Grey shaded boxes, enzymes/genes analyzed in our work.
Paper: A wild ‘albino’ bilberry (Vaccinium myrtillus L.) from Slovenia shows three bottlenecks in the anthocyanin pathway and significant differences in the expression of several regulatory genes compared to the common blue berry type. Zala Zorenc, et al. PLoS One. 2017;12(12):e0190246. PMC5741254, F5
Pathway figure: A wild ‘albino’ bilberry (Vaccinium myrtillus L.) from Slovenia shows three bottlenecks in the anthocyanin pathway and significant differences in the expression of several regulatory genes compared to the common blue berry type
